Relations of Homo sapiens UBE2K in Comparative Toxicogenomics Database, through Pathway Commons
Pathway Commons computed the links between genes from records about chemicals. Many just mean that two genes share a chemical or a treatment in the cited papers.

UBE2K has its expression controlled by FGF2 [PMID 37664457]; TP53 [PMID 16966095].
UBE2K has its state changed by ABCB1 [PMID 25728017, 28903495]; ALAD [PMID 16341691, 19515364, 20510440, 28903495, 30025905, 30081045]; ALDH2 [PMID 28212632, 28903495]; BACH1 [PMID 28903495, 36096218]; GCLM [PMID 25728017, 28903495]; GSTT1 [PMID 25728017, 28903495]; HECTD4 [PMID 28212632, 28903495]; MT2A [PMID 22005883, 28903495]; MYL2 [PMID 28212632, 28903495]; SLC11A2 [PMID 25483413, 28903495]; SLC4A7 [PMID 17687451, 28903495]; STIM1 [PMID 24953315, 28903495]; TRPC1 [PMID 24953315, 28903495]; VDR [PMID 19515364, 20692022, 23433214, 28903495].
UBE2K is affected by 2-methylcholine [PMID 21179406]; Arsenic [PMID 25304211]; Cuprizon [PMID 34122009]; acetylsalicylic acid [PMID 11906190]; aflatoxin B1 [PMID 21641981]; all-trans-retinoic acid [PMID 33167477]; aminoglutethimide [PMID 26102013]; aristolochic acid A [PMID 33212167]; atrazine [PMID 22378314]; benzo[a]pyrene [PMID 20064835]; benzo[a]pyrene diol epoxide I [PMID 19150397, 26238291]; bisphenol A [PMID 29275510, 31601247, 35999755, 37567409]; cannabidiol [PMID 34122009]; chenodeoxycholic acid [PMID 32152650]; cisplatin [PMID 27594783]; cobalt dichloride [PMID 19320972]; copper(II) sulfate [PMID 19549813]; cyclosporin A [PMID 22147139, 32152650]; deoxycholic acid [PMID 32152650]; doxorubicin [PMID 29803840]; ethyl methanesulfonate [PMID 23649840]; formaldehyde [PMID 23649840]; glycochenodeoxycholic acid [PMID 32152650]; glycocholic acid [PMID 32152650]; glycodeoxycholic acid [PMID 32152650].
UBE2K is affected by isotretinoin [PMID 20436886]; ivermectin [PMID 32959892]; lead(0) [PMID 28903495]; methyl methanesulfonate [PMID 23649840]; methylmercury chloride [PMID 20061341, 28001369]; methylparaben [PMID 31745603]; paracetamol [PMID 21420995]; rotenone [PMID 33512557]; sodium arsenite; tert-butyl hydroperoxide [PMID 15336504]; valproic acid [PMID 23179753, 25979313, 27188386]; vorinostat [PMID 27188386].